Pathway: fatty acid biosynthesis
Organism: Streptococcus pyogenes serotype M1

Class: Lipid metabolism

Member: Acyl carrier protein, gene acpP (SPy_1753), UniProt P63443
  Location: Cytoplasm
  Function: Carrier of the growing fatty acid chain in fatty acid biosynthesis.
  Evidence for the pathway: by sequence model
Member: Beta-ketoacyl-[acyl-carrier-protein] synthase III, gene fabH (SPy_1754), UniProt Q99YD2, EC 2.3.1.180
  malonyl-[ACP] + acetyl-CoA + H(+) = 3-oxobutanoyl-[ACP] + CO2 + CoA [RHEA:12080]
  Location: Cytoplasm
  Evidence for the pathway: by sequence model
